Organism: Homo sapiens
Source: DisGeNet, disease

Members (38):
AGPAT3, APOD, APP, ATXN1, CRYAB, EPO, FTH1, GDNF, GPX3, GSR, GSTM1, GSTM2, GSTM4, GSTM5, GSTO1, HCRT, HMOX1, IDO1, IL6, INA, KYNU, MAPT, MGST1, NGF, NGFR, PANK2, PDE8B, PKD2, PSEN1, SELENOP, SEPTIN5, SERPINA1, SIRT1, SNCA, SOD2, SPTAN1, TTC19, VIM

Category: Degenerative Diseases, Spinal Cord